Caption: (A) Bacterial pathway of T4LHyp metabolism. Homologous genes are indicated in the same color and correspond to B–D. (B) Novel T3LHyp pathway and the metabolic networks with d-lysine and d-proline. (C) Hypothetical pathway of C4LHyp metabolism. (D) Schematic gene clusters related to T4LHyp and/or T3LHyp metabolism of bacteria. Gene cluster of A. brasilense was assumed from the genome sequence of B. lata (see text). Putative genes in the box were purified and characterized in this study (see F). C-C and C-T indicate a pair of catalytic amino acid residues of proline racemase superfamily enzymes (see ). Gray putative genes are sequentially similar to other amino acid transporters. (E) Growth curves of A. brasilense on glucose (black), l-proline (green), d-proline (light-green), T4LHyp (red), C4DHyp (blue), T3LHyp (yellow) and d-lysine (aqua) as a sole carbon source (30 mM). (F) Purification of recombinant His6 tag proteins. Five micrograms of each of purified protein were applied to 12% (w/v) gel. M: marker proteins. Lane 1, C14orf149; lane 2, AbLhpH; lane 3, CpLhpH; lane 4, PaLhpD; lane 5, AbLhpI; lane 6, CpLhpI. (For interpretation of the references to color in this figure legend, the reader is referred to the web version of this article.)
Paper: Identification and characterization of trans-3-hydroxy-l-proline dehydratase and Δ1-pyrroline-2-carboxylate reductase involved in trans-3-hydroxy-l-proline metabolism of bacteria. Seiya Watanabe, et al. FEBS Open Bio. 2014;4:240-250. PMC3958920, F1
Pathway figure: Bacterial pathway of T4LHyp metabolism
